The gut microbiota in the generation of l-tryptophan (Trp) catabolites, including serotonin, which can influence host physiology
A Comprehensive Review of Nutritional Influences on the Serotonergic System. Justin Tang, et al. Adv Nutr. 2025 Nov;16(11). PMC12553067, F3

The role of the gut microbiota in the generation of l-tryptophan (Trp) catabolites, including serotonin, which can influence host physiology. The gut microbiota can modulate the availability of Trp and contribute to several metabolic pathways: the serotonin, the indole and aryl hydrocarbon receptor (AhR) binding, and kynurenine pathways. Trp can be transformed into serotonin within enterochromaffin (EC) cells. Peripheral serotonin does not cross the blood-brain barrier (BBB) but has local effects including gastrointestinal motility and can communicate with the brain via the vagus nerve. Gut microbiota-derived products such as short-chain fatty acids (SCFAs) can stimulate EC cells to produce serotonin. The serotonin pathway in the brain contributes to neurobiologic effects along with kynurenine and derivatives derived from Trp by the enzyme indoleamine 2,3-dioxygenase (IDO). Kynurenine and derivatives exist peripherally and centrally, playing a role in inflammation and immune responses. Trp can also be converted to indoles and AhR ligands acting on AhR found in intestinal immune cells to shape host immune and mucosal homeostasis
